Organism: Homo sapiens

Regulation collected from pathway and interaction resources:
BLK (Tyrosine-protein kinase Blk) activates [this complex] [SIGNOR; PMID 32323266]
FYN (Tyrosine-protein kinase Fyn) activates [this complex] [SIGNOR; PMID 32323266]
LYN (Tyrosine-protein kinase Lyn) activates [this complex] [SIGNOR; PMID 32323266]

Intercellular roles and location: plasma membrane

Target: CD79A+CD79B+P0DOX3+P0DOX8
Identifier: complex of P0DOX3_P0DOX8_P11912_P40259